# LCE
Organism: Homo sapiens
Source: UniProt family, family

Members (19):
- LCE1A, LCE1B, LCE1C, LCE1D, LCE1E, LCE1F, LCE2A, LCE2B, LCE2C, LCE2D, LCE3A, LCE3B, LCE3C, LCE3D, LCE3E, LCE4A, LCE5A, LCE6A, LCE7A